Pathway figure: PI3K/Akt/mTOR signaling pathway and the existing molecular targets for therapy, which was indicated by ∆
Paper: Will targeting PI3K/Akt/mTOR signaling work in hematopoietic malignancies?. Yanan Gao, et al. Stem Cell Investig. 2016;3:31. PMC4981705, F1
Text mining of the figure suggests these Homo sapiens genes: IRS1, PTEN, TSC2, TSC1, PDK1, TTI1, MTOR, RHEB, DEPTOR, RICTOR, MLST8

Caption: The PI3K/Akt/mTOR signaling pathway and the existing molecular targets for therapy, which was indicated by ∆.
